L-arginine degradation XIII (reductive Stickland reaction)

Organisms with evidence: Mycoplasmoides pneumoniae M129, Giardia duodenalis, Halobacterium salinarum, Arabidopsis thaliana, Homo sapiens, Sulfolobus acidocaldarius, Escherichia coli str. K-12 substr. MG1655, Saccharomyces cerevisiae, Bacillus subtilis, Pseudomonas aeruginosa, Pinus sylvestris, Vigna aconitifolia, Acetoanaerobium sticklandii, Hordeum vulgare
Source: MetaCyc

Steps:
1. L-arginine + H2O => L-citrulline + ammonium (EC 3.5.3.6; ARGININE-DEIMINASE-RXN)
   enzyme: arginine deiminase, gene not recorded
   enzyme: arginine deiminase [Mycoplasma pneumoniae], encoded by arcA (MPN_560)
   enzyme: arginine deiminase, gene not recorded; inhibited by Zn2+, Cd2+, Pb2+, L-ornithine (competitive)
   enzyme: arginine deiminase [Giardia intestinalis], encoded by 3527597 (Q27657)
   enzyme: arginine deiminase, gene not recorded (protein ArcA); activated by AMP; inhibited by Ag+, L-ornithine (allosteric), N-ethylmaleimide, carbamoyl phosphate (allosteric), Hg2+
   enzyme: arginine deiminase [Halobacterium salinarum], encoded by arcA
2. H+ + L-citrulline + phosphate <=> L-ornithine + carbamoyl phosphate (EC 2.1.3.3; ORNCARBAMTRANSFER-RXN)
   enzyme: ornithine carbamoyltransferase [Arabidopsis thaliana], encoded by OTC (At1g75330)
   enzyme: ornithine carbamoyltransferase [Homo sapiens], encoded by OTC (P00480); activated by 2-mercaptoethanol; inhibited by Zn2+, L-norvaline (competitive), L-dithiothreitol; located in cytoplasm, mitochondrial lumen, mitochondrion
   enzyme: L-ornithine carbamoyltransferase [Sulfolobus acidocaldarius], encoded by argF (Saci_1408)
   enzyme: ornithine carbamoyltransferase, catabolic [Halobacterium salinarum], encoded by arcB (VNG_6315G); activated by L-arginine; inhibited by GTP, phosphate, AMP, ADP, ATP, CTP, UTP; located in cytosol
   enzyme: ornithine carbamoyltransferase, gene not recorded
   enzyme: ornithine carbamoyltransferase [Escherichia coli], encoded by argI (b4254); inhibited by L-norvaline, a sulfhydryl reagent, Zn2+ (competitive), phosphate, N-δ-(phosphonoacetyl)-L-ornithine; located in cytosol
   enzyme: ornithine carbamoyltransferase, catabolic [Mycoplasma pneumoniae], encoded by arcB (MPN_306); located in cytosol
   enzyme: ornithine carbamoyltransferase [Escherichia coli], encoded by argF (b0273); inhibited by N-δ-(phosphonoacetyl)-L-ornithine, a sulfhydryl reagent, Zn2+ (competitive); located in cytosol
   enzyme: ornithine carbamoyltransferase [Saccharomyces cerevisiae], encoded by ARG3 (YJL088W)
   enzyme: ornithine carbamoyltransferase, catabolic [Bacillus subtilis], encoded by argF; located in cytosol
3. L-ornithine + 2-oxoglutarate <=> L-glutamate + L-glutamate-5-semialdehyde (EC 2.6.1.13; ORNITHINE-GLU-AMINOTRANSFERASE-RXN)
   enzyme: ornithine aminotransferase [Homo sapiens], encoded by OAT (P04181); cofactors: pyridoxal 5'-phosphate; located in mitochondrial lumen
   enzyme: ornithine aminotransferase [Pseudomonas aeruginosa], encoded by aruC (PA0895); inhibited by N2-acetyl-L-Lysine (competitive), cadaverine, N-acetyl-L-ornithine (competitive), putrescine, L-2,4-diaminobutanoate
   enzyme: ornithine δ-aminotransferase [Pinus sylvestris], encoded by δOAT (Q1RPP3)
   enzyme: ornithine-δ-aminotransferase [Arabidopsis thaliana], encoded by δ-OAT (At5g46180); located in mitochondrion
   enzyme: ornithine aminotransferase [Saccharomyces cerevisiae], encoded by CAR2 (YLR438W); located in cytosol
   enzyme: Ornithine--oxo-glutarate aminotransferase [Bacillus subtilis], encoded by rocD
   enzyme: Ornithine--oxo-glutarate aminotransferase [Vigna aconitifolia], encoded by OAT
4. L-glutamate-5-semialdehyde <=> H+ + H2O + (S)-1-pyrroline-5-carboxylate (SPONTPRO-RXN; spontaneous)
5. (S)-1-pyrroline-5-carboxylate + NAD(P)H + 2 H+ => L-proline + NAD(P)+ (EC 1.5.1.2; PYRROLINECARBREDUCT-RXN)
   enzyme: pyrroline-5-carboxylate reductase [Homo sapiens], encoded by PYCR1 (P32322); inhibited by NADP+ (competitive)
   enzyme: pyrroline-5-carboxylate reductase [Saccharomyces cerevisiae], encoded by PRO3 (YER023W)
   enzyme: PCA reductase [[Clostridium] sticklandii], encoded by proC (O87725)
   enzyme: pyrroline-5-carboxylate reductase [Hordeum vulgare], encoded by PROC1 (F2E7Q2)
   enzyme: pyrroline-5-carboxylate reductase [Escherichia coli], encoded by proC (b0386); inhibited by NADP+ (competitive), L-proline (competitive), p-chloromercuribenzoate; located in cytosol
   enzyme: pyrroline-5-carboxylate reductase, gene not recorded

Genes (17): arcA, 3527597, OTC, argF, arcB, argI, ARG3, OAT, aruC, δOAT, δ-OAT, CAR2, rocD, PYCR1, PRO3, proC, PROC1

Identifier: PWY-8187
Synonyms: L-arginine fermentation
Pathway class: L-arginine Degradation; Stickland Fermentation (Reductive Branch)
Expected taxonomic range: Thermotogae; Actinobacteria; Bacillota
